Organism: Candida glabrata (strain ATCC 2001 / BCRC 20586 / JCM 3761 / NBRC 0622 / NRRL Y-65 / CBS 138) (Yeast) (Nakaseomyces glabratus)

Member: Chitobiosyldiphosphodolichol beta-mannosyltransferase, gene ALG1 (CAGL0K12342g), UniProt Q6FLZ2, EC 2.4.1.142
  an N,N'-diacetylchitobiosyl-diphospho-di-trans,poly-cis-dolichol + GDP-alpha-D-mannose => a beta-D-Man-(1->4)-beta-D-GlcNAc-(1->4)-alpha-D-GlcNAc-diphospho-di-trans,poly-cis-dolichol + GDP + H(+) [RHEA:13865]
  Location: Endoplasmic reticulum membrane; Single-pass membrane protein
  Function: Participates in the formation of the lipid-linked precursor oligosaccharide for N-glycosylation. Involved in assembling the dolichol-pyrophosphate-GlcNAc(2)-Man(5) intermediate on the cytoplasmic surface of the ER.
  Evidence for the pathway: by similarity
Member: Dol-P-Glc:Glc(2)Man(9)GlcNAc(2)-PP-Dol alpha-1,2-glucosyltransferase, gene ALG10 (CAGL0L06556g), UniProt Q6FL34, EC 2.4.1.256
  an alpha-D-Glc-(1->3)-alpha-D-Glc-(1->3)-alpha-D-Man-(1->2)-alpha-D-Man-(1->2)-alpha-D-Man-(1->3)-[alpha-D-Man-(1->2)-alpha-D-Man-(1->3)-[alpha-D-Man-(1->2)-alpha-D-Man-(1->6)]-alpha-D-Man-(1->6)]-beta-D-Man-(1->4)-beta-D-GlcNAc-(1->4)-alpha-D-GlcNAc-diphospho-di-trans,poly-cis-dolichol + a di-trans,poly-cis-dolichyl beta-D-glucosyl phosphate => a alpha-D-Glc-(1->2)-alpha-D-Glc-(1->3)-alpha-D-Glc-(1->3)-alpha-D-Man-(1->2)-alpha-D-Man-(1->2)-alpha-D-Man-(1->3)-[alpha-D-Man-(1->2)-alpha-D-Man-(1->3)-[alpha-D-Man-(1->2)-alpha-D-Man-(1->6)]-alpha-D-Man-(1->6)]-beta-D-Man-(1->4)-beta-D-GlcNAc-(1->4)-alpha-D-GlcNAc-diphospho-di-trans,poly-cis-dolichol + a di-trans,poly-cis-dolichyl phosphate + H(+) [RHEA:29543]
  Location: Endoplasmic reticulum membrane; Multi-pass membrane protein
  Function: Dol-P-Glc:Glc(2)Man(9)GlcNAc(2)-PP-Dol alpha-1,2-glucosyltransferase that operates in the biosynthetic pathway of dolichol-linked oligosaccharides, the glycan precursors employed in protein asparagine (N)-glycosylation. The assembly of dolichol-linked oligosaccharides begins on the cytosolic side of the endoplasmic reticulum membrane and finishes in its lumen. The sequential addition of sugars to dolichol pyrophosphate produces dolichol-linked oligosaccharides containing fourteen sugars, including two GlcNAcs, nine mannoses and three glucoses. Once assembled, the oligosaccharide is transferred from the lipid to nascent proteins by oligosaccharyltransferases. In the lumen of the endoplasmic reticulum, adds the third and last glucose residue from dolichyl phosphate glucose (Dol-P-Glc) onto the lipid-linked oligosaccharide intermediate Glc(2)Man(9)GlcNAc(2)-PP-Dol to produce Glc(3)Man(9)GlcNAc(2)-PP-Dol.
  Evidence for the pathway: by similarity
Member: GDP-Man:Man(3)GlcNAc(2)-PP-Dol alpha-1,2-mannosyltransferase, gene ALG11 (CAGL0D01122g), UniProt Q6FWD1, EC 2.4.1.131
  an alpha-D-Man-(1->3)-[alpha-D-Man-(1->6)]-beta-D-Man-(1->4)-beta-D-GlcNAc-(1->4)-alpha-D-GlcNAc-diphospho-di-trans,poly-cis-dolichol + 2 GDP-alpha-D-mannose => an alpha-D-Man-(1->2)-alpha-D-Man-(1->2)-alpha-D-Man-(1->3)-[alpha-D-Man-(1->6)]-beta-D-Man-(1->4)-beta-D-GlcNAc-(1->4)-alpha-D-GlcNAc-diphospho-di-trans,poly-cis-dolichol + 2 GDP + 2 H(+) [RHEA:29523]
  Location: Endoplasmic reticulum membrane; Single-pass membrane protein
  Function: GDP-Man:Man(3)GlcNAc(2)-PP-Dol alpha-1,2-mannosyltransferase that operates in the biosynthetic pathway of dolichol-linked oligosaccharides, the glycan precursors employed in protein asparagine (N)-glycosylation. The assembly of dolichol-linked oligosaccharides begins on the cytosolic side of the endoplasmic reticulum membrane and finishes in its lumen. The sequential addition of sugars to dolichol pyrophosphate produces dolichol-linked oligosaccharides containing fourteen sugars, including two GlcNAcs, nine mannoses and three glucoses. Once assembled, the oligosaccharide is transferred from the lipid to nascent proteins by oligosaccharyltransferases. Catalyzes, on the cytoplasmic face of the endoplasmic reticulum, the addition of the fourth and fifth mannose residues to the dolichol-linked oligosaccharide chain, to produce Man(5)GlcNAc(2)-PP-dolichol core oligosaccharide.
  Evidence for the pathway: by similarity
Member: Alpha-1,3/1,6-mannosyltransferase ALG2, gene ALG2 (CAGL0M05731g), UniProt Q6FJJ9, EC 2.4.1.132, 2.4.1.257
  a beta-D-Man-(1->4)-beta-D-GlcNAc-(1->4)-alpha-D-GlcNAc-diphospho-di-trans,poly-cis-dolichol + GDP-alpha-D-mannose => an alpha-D-Man-(1->3)-beta-D-Man-(1->4)-beta-D-GlcNAc-(1->4)-alpha-D-GlcNAc-diphospho-di-trans,poly-cis-dolichol + GDP + H(+) [RHEA:29515]
  an alpha-D-Man-(1->3)-beta-D-Man-(1->4)-beta-D-GlcNAc-(1->4)-alpha-D-GlcNAc-diphospho-di-trans,poly-cis-dolichol + GDP-alpha-D-mannose => an alpha-D-Man-(1->3)-[alpha-D-Man-(1->6)]-beta-D-Man-(1->4)-beta-D-GlcNAc-(1->4)-alpha-D-GlcNAc-diphospho-di-trans,poly-cis-dolichol + GDP + H(+) [RHEA:29519]
  Location: Endoplasmic reticulum membrane; Single-pass membrane protein
  Function: Mannosylates Man(2)GlcNAc(2)-dolichol diphosphate and Man(1)GlcNAc(2)-dolichol diphosphate to form Man(3)GlcNAc(2)-dolichol diphosphate.
  Evidence for the pathway: by similarity
Member: Dol-P-Man:Man(5)GlcNAc(2)-PP-Dol alpha-1,3-mannosyltransferase, gene ALG3 (CAGL0A04587g), UniProt Q6FXS2, EC 2.4.1.258
  an alpha-D-Man-(1->2)-alpha-D-Man-(1->2)-alpha-D-Man-(1->3)-[alpha-D-Man-(1->6)]-beta-D-Man-(1->4)-beta-D-GlcNAc-(1->4)-alpha-D-GlcNAc-diphospho-di-trans,poly-cis-dolichol + a di-trans,poly-cis-dolichyl beta-D-mannosyl phosphate => an alpha-D-Man-(1->2)-alpha-D-Man-(1->2)-alpha-D-Man-(1->3)-[alpha-D-Man-(1->3)-alpha-D-Man-(1->6)]-beta-D-Man-(1->4)-beta-D-GlcNAc-(1->4)-alpha-D-GlcNAc-diphospho-di-trans,poly-cis-dolichol + a di-trans,poly-cis-dolichyl phosphate + H(+) [RHEA:29527]
  Location: Endoplasmic reticulum membrane; Multi-pass membrane protein
  Evidence for the pathway: by similarity
Member: Dolichyl pyrophosphate Glc1Man9GlcNAc2 alpha-1,3-glucosyltransferase, gene ALG8 (CAGL0L10450g), UniProt Q6FKM3, EC 2.4.1.265
  an alpha-D-Glc-(1->3)-alpha-D-Man-(1->2)-alpha-D-Man-(1->2)-alpha-D-Man-(1->3)-[alpha-D-Man-(1->2)-alpha-D-Man-(1->3)-[alpha-D-Man-(1->2)-alpha-D-Man-(1->6)]-alpha-D-Man-(1->6)]-beta-D-Man-(1->4)-beta-D-GlcNAc-(1->4)-alpha-D-GlcNAc-diphospho-di-trans,poly-cis-dolichol + a di-trans,poly-cis-dolichyl beta-D-glucosyl phosphate => an alpha-D-Glc-(1->3)-alpha-D-Glc-(1->3)-alpha-D-Man-(1->2)-alpha-D-Man-(1->2)-alpha-D-Man-(1->3)-[alpha-D-Man-(1->2)-alpha-D-Man-(1->3)-[alpha-D-Man-(1->2)-alpha-D-Man-(1->6)]-alpha-D-Man-(1->6)]-beta-D-Man-(1->4)-beta-D-GlcNAc-(1->4)-alpha-D-GlcNAc-diphospho-di-trans,poly-cis-dolichol + a di-trans,poly-cis-dolichyl phosphate + H(+) [RHEA:31307]
  Location: Endoplasmic reticulum membrane; Multi-pass membrane protein
  Function: Dolichyl pyrophosphate Glc1Man9GlcNAc2 alpha-1,3-glucosyltransferase that operates in the biosynthetic pathway of dolichol-linked oligosaccharides, the glycan precursors employed in protein asparagine (N)-glycosylation. The assembly of dolichol-linked oligosaccharides begins on the cytosolic side of the endoplasmic reticulum membrane and finishes in its lumen. The sequential addition of sugars to dolichol pyrophosphate produces dolichol-linked oligosaccharides containing fourteen sugars, including two GlcNAcs, nine mannoses and three glucoses. Once assembled, the oligosaccharide is transferred from the lipid to nascent proteins by oligosaccharyltransferases. In the lumen of the endoplasmic reticulum, adds the second glucose residue from dolichyl phosphate glucose (Dol-P-Glc) onto the lipid-linked oligosaccharide intermediate Glc(1)Man(9)GlcNAc(2)-PP-Dol to produce Glc(2)Man(9)GlcNAc(2)-PP-Dol.
  Evidence for the pathway: by similarity
Member: Man(5)GlcNAc(2)-PP-dolichol translocation protein RFT1, gene RFT1 (CAGL0J04378g), UniProt Q6FPE8
  Location: Endoplasmic reticulum membrane; Multi-pass membrane protein
  Function: Intramembrane glycolipid transporter that operates in the biosynthetic pathway of dolichol-linked oligosaccharides, the glycan precursors employed in protein asparagine (N)-glycosylation. The sequential addition of sugars to dolichol pyrophosphate produces dolichol-linked oligosaccharides containing fourteen sugars, including two GlcNAcs, nine mannoses and three glucoses. Once assembled, the oligosaccharide is transferred from the lipid to nascent proteins by oligosaccharyltransferases. The assembly of dolichol-linked oligosaccharides begins on the cytosolic side of the endoplasmic reticulum membrane and finishes in its lumen. RFT1 could mediate the translocation of the cytosolically oriented intermediate DolPP-GlcNAc2Man5, produced by ALG11, into the ER lumen where dolichol-linked oligosaccharides assembly continues. However, the intramembrane lipid transporter activity could not be confirmed in vitro.
  Evidence for the pathway: by similarity

Pathway: protein glycosylation (protein modification) in Candida glabrata (strain ATCC 2001 / BCRC 20586 / JCM 3761 / NBRC 0622 / NRRL Y-65 / CBS 138) (Yeast) (Nakaseomyces glabratus).
